Reaction: H2O + 2 Methyl viologen + Crotonaldehyde <-> Pyruvate + 2 H+ + 2 Reduced methyl viologen (SABIO-RK)
MetaNetX Reaction: MNXR131009

Pyrococcus furiosus: aldehyde ferredoxin oxidoreductase (EC 1.2.7.5), aor (Q51739). Source: The novel tungsten-iron-sulfur protein of the hyperthermophilic archaebacterium, Pyrococcus furiosus, is an aldehyde ferredoxin oxidoreductase. Evidence for its participation in a unique glycolytic pathway (PMID 1907273).
  - H2O + Crotonaldehyde + Methyl viologen => H+ + Pyruvate + Reduced methyl viologen; rate law Michaelis-Menten; pH 8.4, 80 °C; Vmax 0.001117 mol s^-1 g^-1, concentration(Crotonaldehyde) 1e-06 to 0.002 M, Km(Crotonaldehyde) 4e-05 M, concentration(Methyl viologen) 0.005 M
  - Methyl viologen + Crotonaldehyde + H2O => Reduced methyl viologen + H+ + Pyruvate; inhibited by Cyanide
  - Methyl viologen + Crotonaldehyde + H2O => Reduced methyl viologen + H+ + Pyruvate; inhibited by Arsenite
  - H2O + Crotonaldehyde + Methyl viologen => H+ + Pyruvate + Reduced methyl viologen; inhibited by Iodoacetic acid